Regulated operon: narK-fnr
Species: Bacillus subtilis 168
Database: DBTBS 4.1

Genes; Synonyms; Direction; Genome position; function, COG ID and conserved groups, where given
narK; -; 3832327..3833514; COG2223P; narK-BAC
fnr; -; 3831512..3832228; COG0664T; x0456-BAC
Operon evidence: Northern blotting (2.0 kb transcript)
Reference: Cruz Ramos H, et al. (1995)
Comments: Internal promoter in front of fnr, leading to a 0.7 kb monocistronic fnr transcript. A stem-loop structure between narK and fnr apparently does not function as a terminator
Binding factor
Regulation; Location; Absolute position; Binding seq.(cis-element); Experimental evidence
FNR; Positive; -52:-31; 3833576..3833597; ACGTGTGATGTAATTCACAATC
Cruz Ramos H, et al. (1995): DB PE Reents H, et al. (2006): AR
SigA; Promoter; -52:+8; 3833538..3833597; ACGTGTGATGTAATTCACAATCCTGTTTGGCTAGTTTTTGTATGATAAGACTGATTATTG
Cruz Ramos H, et al. (1995): PE
ResD; Positive; -62:-44; 3832301..3832318; CATTCACAAGATTGTTAG
Nakano MM, et al. (1996): DB RG Nakano MM, et al. (2001): RG
SigA; Promoter; -48:+18; 3832239..3832304; TTAGTTTTTTCTCGATGGGTACAAATCAATTCACGTTACAATAAACACACAACGTGACTTTCTTCG
Cruz Ramos H, et al. (1995): PE
NsrR; Negative; ND; ND; ND
Nakano MM, et al. (2006): RG
Terminator sequence; Absolute position; Position from stop codon; Free energy [kcal/mol]
Downstream of
AAAAACAAGGACAGCGGTGTCCTTGTTTTTTTACCTTGTG >>>>>>>> <<<<<<<<
fnr
